Complex: Condensin II complex
Organism: Homo sapiens
Complex Portal accession: CPX-985
Assembly: Heteropentamer

Involved in chromosome condensation and segregation, both in meiosis and mitosis. Assembles in alternating pattern with Condensin I (CPX-979) complex along metaphase chromosomes with fully resolved sister chromatids. Also affects nuclear architecture and chromosome stability during interphase. Defects in Condensin complexes lead to anaphase bridges and apoptosis. In meiosis, only stably associates with chromosomes after anaphase I.

Properties: The structural subunits SMC2 and SMC4 are common to both Condensin complexes and interact with the chromosomes. They are long proteins containing a flexible hinge in their center that allows their N- and C- termini to interact and form a head domain. The hinge domains of both subunits interact constitutionally while the head domains interact in an ATP-dependent manner. The 3 regulatory subunits are specific to Condensin I and II and bind the SMC subunits at their head domains via the NCAPH or NCAPH2 subunits, respectively. This interaction is ATP-independent.

Gene Ontology: ATP binding (GO:0005524); ATPase activity (GO:0016887); condensed nuclear chromosome (GO:0000794); condensin complex (GO:0000796); positive regulation of chromosome segregation (GO:0051984); positive regulation of chromosome condensation (GO:1905821); positive regulation of chromosome separation (GO:1905820)

Components:
1. SMC2 (Structural maintenance of chromosomes protein 2, UniProt O95347), 1 copy
2. NCAPD3 (Condensin-2 complex subunit D3, UniProt P42695), 1 copy
3. NCAPH2 (Condensin-2 complex subunit H2, UniProt Q6IBW4), 1 copy
4. NCAPG2 (Condensin-2 complex subunit G2, UniProt Q86XI2), 1 copy
5. SMC4 (Structural maintenance of chromosomes protein 4, UniProt Q9NTJ3), 1 copy

Disease: Microcephaly [HP:0000252]: a genetic disorder characterized by a decreased size of the cranium.
Reactome: R-HSA-1638144, R-HSA-2294598, R-HSA-2294584
PDB structures: 4u4p
Evidence: biological system reconstruction evidence based on inference from background scientific knowledge used in manual assertion (ECO:0005547)
References: PMID 25474630, PMID 21795393, PMID 15823530, PMID 17268547